MNXR185758: reaction in the MetaNetX namespace

Reaction: GDP (MNXM1103285) = GDP-alpha-D-mannose (MNXM1104188) + Man-12-Man-12-Man-Proteins (MNXM744346)
Not balanced or not checked.
Compounds:
- GDP (MNXM1103285; chebi:58189), C10H12N5O11P2, charge -3, SMILES NC1=NC2=C(N=CN2[C@@H]2O[C@H](COP(=O)([O-])OP(=O)([O-])[O-])[C@@H](O)[C@H]2O)C(=O)N1
- GDP-alpha-D-mannose (MNXM1104188; chebi:57527), C16H23N5O16P2, charge -2, SMILES NC1=NC2=C(N=CN2[C@@H]2O[C@H](COP(=O)([O-])OP(=O)([O-])O[C@H]3O[C@H](CO)[C@@H](O)[C@H](O)[C@@H]3O)[C@@H](O)[C@H]2O)C(=O)N1
- Man-12-Man-12-Man-Proteins (MNXM744346; seedM:cpd37069), C21H35NO17*3, charge 1, SMILES [*][NH2+][C@H](C([*])=O)C([*])O[C@H]1O[C@H](CO)[C@@H](O)[C@H](O)[C@@H]1O[C@H]1O[C@H](CO)[C@@H](O)[C@H](O)[C@@H]1O[C@H]1O[C@H](CO)[C@@H](O)[C@H](O)[C@@H]1O

The same reaction in each source database:
- ModelSEED rxn44491: GDP-mannose + Man-12-Man-12-Man-Proteins = GDP + H+
